Kinetic measurements of one enzymatic reaction
Rattus norvegicus: flavin-containing monooxygenase (EC 1.14.13.8), Fmo1 (P36365). Source: Characterization of the methionine S-oxidase activity of rat liver and kidney microsomes: immunochemical and kinetic evidence for FMO3 being the major catalyst (PMID 8806760).
  forward direction; tissue liver; pH 7.4, 37 °C; Vmax/Km(S-Benzyl-L-cysteine) 0.006243 l g^-1 s^-1, concentration(S-Benzyl-L-cysteine) 0.0075 to 0.04 M, Km(S-Benzyl-L-cysteine) 0.0069 M, Vmax 4.308e-05 mol s^-1 g^-1, concentration(unknown compound) 0.006 mg/ml, concentration(NADPH) 0.002 M
Rattus norvegicus: flavin-containing monooxygenase (EC 1.14.13.8), Fmo3 (Q9EQ76). Source: Characterization of the methionine S-oxidase activity of rat liver and kidney microsomes: immunochemical and kinetic evidence for FMO3 being the major catalyst (PMID 8806760).
  forward direction; tissue liver; pH 7.4, 37 °C; concentration(NADPH) 0.002 M, Km(S-Benzyl-L-cysteine S-oxide) 0.0111 M, concentration(S-Benzyl-L-cysteine S-oxide) 0.0075 to 0.04 M, Vmax/Km(S-Benzyl-L-cysteine S-oxide) 0.000735 l g^-1 s^-1, Vmax 8.15e-06 mol s^-1 g^-1, concentration(unknown compound) 0.006 mg/ml

Reaction: H+ + NADPH + O2 + S-Benzyl-L-cysteine <-> H2O + NADP+ + S-Benzyl-L-cysteine S-oxide (SABIO-RK)